EC 3.4.22.16: cathepsin H

Other names: aleurain; cathepsin B3; cathepsin BA; N-benzoylarginine-beta-naphthylamide hydrolase
Class: Hydrolases (EC 3.-.-.-) > Acting on peptide bonds (peptidases) (EC 3.4.-.-) > Cysteine endopeptidases (EC 3.4.22.-)
Reaction catalysed:
- Hydrolysis of proteins, acting as an aminopeptidase (notably, cleaving Arg-|-Xaa bonds) as well as an endopeptidase
Comments:
- Present in lysosomes of mammalian cells.
- Because of the combination of endopeptidase and aminopeptidase activity it can be considered as 'endoaminopeptidase'.
- Belongs to peptidase family C1.

Swiss-Prot proteins (9 in 8 organisms):
- Arabidopsis thaliana (Mouse-ear cress): At3g45310 (Q8RWQ9), ALEU (Q8H166)
- Bos taurus (Bovine): CTSH (Q3T0I2)
- Homo sapiens (Human): CTSH (P09668)
- Hordeum vulgare (Barley): P05167
- Medicago truncatula (Barrel medic) (Medicago tribuloides): CP (A0A072UTP9)
- Mus musculus (Mouse): Ctsh (P49935)
- Rattus norvegicus (Rat): Ctsh (P00786)
- Sus scrofa (Pig): CTSH (O46427)
